Organism: Listeria monocytogenes serovar 1/2a (strain ATCC BAA-679 / EGD-e)

Sub-pathway: carbamoyl phosphate from L-arginine
Step 1 of 2: Arginine deiminase, gene arcA (lmo0043), UniProt Q8YAS0, EC 3.5.3.6
  L-arginine + H2O = L-citrulline + NH4(+) [RHEA:19597]
  Location: Cytoplasm
  Evidence for the pathway: by sequence model

Pathway: L-arginine degradation via ADI pathway (amino-acid degradation) in Listeria monocytogenes serovar 1/2a (strain ATCC BAA-679 / EGD-e).
